Resveratrol (part 5 of 12)
Rattus norvegicus, Comparative Toxicogenomics Database, MeSH D000077185

- Resveratrol results in increased phosphorylation of and affects the localization of MAPK3 protein (PMID 17984113)
- Resveratrol results in increased phosphorylation of and results in increased activity of MAPK3 protein (PMID 15882976, 16860989)
- dorsomorphin inhibits the reaction [Resveratrol results in decreased expression of MAPK8 protein modified form] (PMID 27093858)
- [Resveratrol co-treated with Ramipril] inhibits the reaction [Streptozocin results in increased phosphorylation of MAPK8 protein] (PMID 31062909)
- Resveratrol inhibits the reaction [acetamiprid results in increased expression of MAPK8 mRNA] (PMID 39067744)
- Resveratrol inhibits the reaction [Cadmium Chloride results in increased phosphorylation of MAPK8 protein] (PMID 31433112)
- Resveratrol inhibits the reaction [Streptozocin results in increased phosphorylation of MAPK8 protein] (PMID 31062909)
- dorsomorphin inhibits the reaction [Resveratrol results in decreased expression of MAPK9 protein modified form] (PMID 27093858)
- Resveratrol inhibits the reaction [Rotenone results in decreased expression of MFN2 mRNA] (PMID 26770656)
- Resveratrol inhibits the reaction [Rotenone results in decreased expression of MFN2 protein] (PMID 26770656)
- [Resveratrol co-treated with Streptozocin] results in decreased expression of MGLL mRNA (PMID 25905778)
- [Resveratrol co-treated with Phytic Acid co-treated with ferulic acid co-treated with Quercetin] results in increased expression of MIR101A mRNA (PMID 21203465)
- [Resveratrol co-treated with Phytic Acid co-treated with ferulic acid co-treated with Quercetin] results in increased expression of MIR10A mRNA (PMID 21203465)
- plastochromanol 8 promotes the reaction [Resveratrol results in decreased expression of MIR10B mRNA] (PMID 22050707)
- Resveratrol promotes the reaction [plastochromanol 8 results in decreased expression of MIR10B mRNA] (PMID 22050707)
- plastochromanol 8 promotes the reaction [Resveratrol results in decreased expression of MIR125A mRNA] (PMID 22050707)
- Resveratrol promotes the reaction [plastochromanol 8 results in decreased expression of MIR125A mRNA] (PMID 22050707)
- Resveratrol inhibits the reaction [Valproic Acid results in increased expression of MIR134 mRNA] (PMID 29510222)
- plastochromanol 8 promotes the reaction [Resveratrol results in decreased expression of MIR136 mRNA] (PMID 22050707)
- Resveratrol inhibits the reaction [MIR136 promotes the reaction [Paraquat results in decreased expression of MKI67 protein]] (PMID 35236239)
- Resveratrol inhibits the reaction [MIR136 promotes the reaction [Paraquat results in decreased expression of NFE2L2 protein]] (PMID 35236239)
- Resveratrol inhibits the reaction [Paraquat results in increased expression of MIR136 mRNA] (PMID 35236239)
- Resveratrol promotes the reaction [plastochromanol 8 results in decreased expression of MIR136 mRNA] (PMID 22050707)
- plastochromanol 8 promotes the reaction [Resveratrol results in decreased expression of MIR137 mRNA] (PMID 22050707)
- Resveratrol promotes the reaction [plastochromanol 8 results in decreased expression of MIR137 mRNA] (PMID 22050707)
- Resveratrol affects the reaction [MIR141 mRNA affects the reaction [1-Methyl-4-phenylpyridinium results in decreased expression of NOS1 protein]] (PMID 33204711)
- Resveratrol affects the reaction [MIR141 mRNA affects the reaction [1-Methyl-4-phenylpyridinium results in decreased expression of SNCA protein]] (PMID 33204711)
- Resveratrol inhibits the reaction [MIR141 mRNA inhibits the reaction [1-Methyl-4-phenylpyridinium results in decreased expression of NOS1 protein]] (PMID 33204711)
- Resveratrol inhibits the reaction [MIR141 mRNA inhibits the reaction [1-Methyl-4-phenylpyridinium results in decreased expression of SNCA protein]] (PMID 33204711)
- plastochromanol 8 promotes the reaction [Resveratrol results in decreased expression of MIR142 mRNA] (PMID 22050707)
- Resveratrol promotes the reaction [plastochromanol 8 results in decreased expression of MIR142 mRNA] (PMID 22050707)
- plastochromanol 8 promotes the reaction [Resveratrol results in decreased expression of MIR15A mRNA] (PMID 22050707)
- Resveratrol promotes the reaction [plastochromanol 8 results in decreased expression of MIR15A mRNA] (PMID 22050707)
- plastochromanol 8 promotes the reaction [Resveratrol results in decreased expression of MIR181C mRNA] (PMID 22050707)
- [Resveratrol co-treated with Phytic Acid co-treated with ferulic acid co-treated with Quercetin] results in increased expression of MIR181C mRNA (PMID 21203465)
- Resveratrol promotes the reaction [plastochromanol 8 results in decreased expression of MIR181C mRNA] (PMID 22050707)
- plastochromanol 8 promotes the reaction [Resveratrol results in decreased expression of MIR183 mRNA] (PMID 22050707)
- Resveratrol promotes the reaction [plastochromanol 8 results in decreased expression of MIR183 mRNA] (PMID 22050707)
- plastochromanol 8 promotes the reaction [Resveratrol results in decreased expression of MIR186 mRNA] (PMID 22050707)
- Resveratrol promotes the reaction [plastochromanol 8 results in decreased expression of MIR186 mRNA] (PMID 22050707)
- plastochromanol 8 promotes the reaction [Resveratrol results in decreased expression of MIR193A mRNA] (PMID 22050707)
- Resveratrol promotes the reaction [plastochromanol 8 results in decreased expression of MIR193A mRNA] (PMID 22050707)
- plastochromanol 8 promotes the reaction [Resveratrol results in decreased expression of MIR200B mRNA] (PMID 22050707)
- Resveratrol promotes the reaction [plastochromanol 8 results in decreased expression of MIR200B mRNA] (PMID 22050707)
- plastochromanol 8 promotes the reaction [Resveratrol results in decreased expression of MIR202 mRNA] (PMID 22050707)
- Resveratrol promotes the reaction [plastochromanol 8 results in decreased expression of MIR202 mRNA] (PMID 22050707)
- plastochromanol 8 promotes the reaction [Resveratrol results in decreased expression of MIR203 mRNA] (PMID 22050707)
- Resveratrol promotes the reaction [plastochromanol 8 results in decreased expression of MIR203 mRNA] (PMID 22050707)
- plastochromanol 8 promotes the reaction [Resveratrol results in decreased expression of MIR204 mRNA] (PMID 22050707)
- Resveratrol promotes the reaction [plastochromanol 8 results in decreased expression of MIR204 mRNA] (PMID 22050707)
- plastochromanol 8 promotes the reaction [Resveratrol results in decreased expression of MIR208A mRNA] (PMID 22050707)
- Resveratrol promotes the reaction [plastochromanol 8 results in decreased expression of MIR208A mRNA] (PMID 22050707)
- plastochromanol 8 promotes the reaction [Resveratrol results in decreased expression of MIR20B mRNA] (PMID 22050707)
- [Resveratrol co-treated with Phytic Acid co-treated with ferulic acid co-treated with Quercetin] results in decreased expression of MIR20B mRNA (PMID 21203465)
- [Resveratrol co-treated with plastochromanol 8] results in increased expression of MIR20B mRNA (PMID 22050707)
- Resveratrol promotes the reaction [plastochromanol 8 results in decreased expression of MIR20B mRNA] (PMID 22050707)
- [Resveratrol co-treated with Phytic Acid co-treated with ferulic acid co-treated with Quercetin] results in increased expression of MIR21 mRNA (PMID 21203465)
- plastochromanol 8 promotes the reaction [Resveratrol results in decreased expression of MIR214 mRNA] (PMID 22050707)
- [Resveratrol co-treated with Phytic Acid co-treated with ferulic acid co-treated with Quercetin] results in increased expression of MIR214 mRNA (PMID 21203465)
- Resveratrol promotes the reaction [plastochromanol 8 results in decreased expression of MIR214 mRNA] (PMID 22050707)
- plastochromanol 8 promotes the reaction [Resveratrol results in decreased expression of MIR22 mRNA] (PMID 22050707)
- Resveratrol promotes the reaction [plastochromanol 8 results in decreased expression of MIR22 mRNA] (PMID 22050707)
- [Resveratrol co-treated with Phytic Acid co-treated with ferulic acid co-treated with Quercetin] results in increased expression of MIR25 mRNA (PMID 21203465)
- plastochromanol 8 promotes the reaction [Resveratrol results in decreased expression of MIR27B mRNA] (PMID 22050707)
- [Resveratrol co-treated with Phytic Acid co-treated with ferulic acid co-treated with Quercetin] results in decreased expression of MIR27B mRNA (PMID 21203465)
- Resveratrol promotes the reaction [plastochromanol 8 results in decreased expression of MIR27B mRNA] (PMID 22050707)
- plastochromanol 8 promotes the reaction [Resveratrol results in decreased expression of MIR28 mRNA] (PMID 22050707)
- Resveratrol promotes the reaction [plastochromanol 8 results in decreased expression of MIR28 mRNA] (PMID 22050707)
- plastochromanol 8 promotes the reaction [Resveratrol results in decreased expression of MIR29C mRNA] (PMID 22050707)
- [Resveratrol co-treated with Phytic Acid co-treated with ferulic acid co-treated with Quercetin] results in increased expression of MIR29C mRNA (PMID 21203465)
- Resveratrol promotes the reaction [plastochromanol 8 results in decreased expression of MIR29C mRNA] (PMID 22050707)
- plastochromanol 8 promotes the reaction [Resveratrol results in decreased expression of MIR323 mRNA] (PMID 22050707)
- Resveratrol promotes the reaction [plastochromanol 8 results in decreased expression of MIR323 mRNA] (PMID 22050707)
- [Resveratrol co-treated with Phytic Acid co-treated with ferulic acid co-treated with Quercetin] results in increased expression of MIR324 mRNA (PMID 21203465)
- plastochromanol 8 promotes the reaction [Resveratrol results in decreased expression of MIR326 mRNA] (PMID 22050707)
- Resveratrol promotes the reaction [plastochromanol 8 results in decreased expression of MIR326 mRNA] (PMID 22050707)
- plastochromanol 8 promotes the reaction [Resveratrol results in decreased expression of MIR337 mRNA] (PMID 22050707)
- Resveratrol promotes the reaction [plastochromanol 8 results in decreased expression of MIR337 mRNA] (PMID 22050707)
- plastochromanol 8 promotes the reaction [Resveratrol results in decreased expression of MIR339 mRNA] (PMID 22050707)
- [Resveratrol co-treated with Phytic Acid co-treated with ferulic acid co-treated with Quercetin] results in increased expression of MIR339 mRNA (PMID 21203465)
- Resveratrol promotes the reaction [plastochromanol 8 results in decreased expression of MIR339 mRNA] (PMID 22050707)
- plastochromanol 8 promotes the reaction [Resveratrol results in decreased expression of MIR34C mRNA] (PMID 22050707)
- Resveratrol promotes the reaction [plastochromanol 8 results in decreased expression of MIR34C mRNA] (PMID 22050707)
- plastochromanol 8 inhibits the reaction [Resveratrol results in decreased expression of MIR350 mRNA] (PMID 22050707)
- Resveratrol promotes the reaction [plastochromanol 8 results in decreased expression of MIR350 mRNA] (PMID 22050707)
- [Resveratrol co-treated with Phytic Acid co-treated with ferulic acid co-treated with Quercetin] results in increased expression of MIR351 mRNA (PMID 21203465)
- plastochromanol 8 promotes the reaction [Resveratrol results in decreased expression of MIR352 mRNA] (PMID 22050707)
- Resveratrol promotes the reaction [plastochromanol 8 results in decreased expression of MIR352 mRNA] (PMID 22050707)
- plastochromanol 8 promotes the reaction [Resveratrol results in decreased expression of MIR369 mRNA] (PMID 22050707)
- Resveratrol promotes the reaction [plastochromanol 8 results in decreased expression of MIR369 mRNA] (PMID 22050707)
- plastochromanol 8 promotes the reaction [Resveratrol results in decreased expression of MIR374B mRNA] (PMID 22050707)
- Resveratrol promotes the reaction [plastochromanol 8 results in decreased expression of MIR374B mRNA] (PMID 22050707)
- plastochromanol 8 promotes the reaction [Resveratrol results in decreased expression of MIR375 mRNA] (PMID 22050707)
- Resveratrol promotes the reaction [plastochromanol 8 results in decreased expression of MIR375 mRNA] (PMID 22050707)
- plastochromanol 8 promotes the reaction [Resveratrol results in decreased expression of MIR376B mRNA] (PMID 22050707)
- Resveratrol promotes the reaction [plastochromanol 8 results in decreased expression of MIR376B mRNA] (PMID 22050707)
- plastochromanol 8 promotes the reaction [Resveratrol results in decreased expression of MIR378A mRNA] (PMID 22050707)
- Resveratrol promotes the reaction [plastochromanol 8 results in decreased expression of MIR378A mRNA] (PMID 22050707)
- plastochromanol 8 promotes the reaction [Resveratrol results in decreased expression of MIR421 mRNA] (PMID 22050707)
- Resveratrol promotes the reaction [plastochromanol 8 results in decreased expression of MIR421 mRNA] (PMID 22050707)
- plastochromanol 8 promotes the reaction [Resveratrol results in decreased expression of MIR434 mRNA] (PMID 22050707)
- Resveratrol promotes the reaction [plastochromanol 8 results in decreased expression of MIR434 mRNA] (PMID 22050707)
- [Resveratrol co-treated with Phytic Acid co-treated with ferulic acid co-treated with Quercetin] results in increased expression of MIR450A1 mRNA (PMID 21203465)
- plastochromanol 8 promotes the reaction [Resveratrol results in decreased expression of MIR466D mRNA] (PMID 22050707)
- Resveratrol promotes the reaction [plastochromanol 8 results in decreased expression of MIR466D mRNA] (PMID 22050707)
- plastochromanol 8 promotes the reaction [Resveratrol results in decreased expression of MIR487B mRNA] (PMID 22050707)
- Resveratrol promotes the reaction [plastochromanol 8 results in decreased expression of MIR487B mRNA] (PMID 22050707)
- plastochromanol 8 promotes the reaction [Resveratrol results in decreased expression of MIR532 mRNA] (PMID 22050707)
- Resveratrol promotes the reaction [plastochromanol 8 results in decreased expression of MIR532 mRNA] (PMID 22050707)
- [plastochromanol 8 co-treated with Resveratrol] results in decreased expression of MIR542 mRNA (PMID 22050707)
- plastochromanol 8 promotes the reaction [Resveratrol results in decreased expression of MIR542 mRNA] (PMID 22050707)
- Resveratrol promotes the reaction [plastochromanol 8 results in decreased expression of MIR542 mRNA] (PMID 22050707)
- plastochromanol 8 promotes the reaction [Resveratrol results in decreased expression of MIR582 mRNA] (PMID 22050707)
- Resveratrol promotes the reaction [plastochromanol 8 results in decreased expression of MIR582 mRNA] (PMID 22050707)
- [Resveratrol co-treated with Phytic Acid co-treated with ferulic acid co-treated with Quercetin] results in increased expression of MIR667 mRNA (PMID 21203465)
- [Resveratrol co-treated with Phytic Acid co-treated with ferulic acid co-treated with Quercetin] results in decreased expression of MIR687 mRNA (PMID 21203465)
- plastochromanol 8 promotes the reaction [Resveratrol results in decreased expression of MIR708 mRNA] (PMID 22050707)
- Resveratrol promotes the reaction [plastochromanol 8 results in decreased expression of MIR708 mRNA] (PMID 22050707)
- [Resveratrol co-treated with Phytic Acid co-treated with ferulic acid co-treated with Quercetin] results in increased expression of MIR760 mRNA (PMID 21203465)
- Resveratrol inhibits the reaction [Resveratrol results in increased expression of MIR93 mRNA] (PMID 24894866)
- plastochromanol 8 promotes the reaction [Resveratrol results in decreased expression of MIRLET7C-1 mRNA] (PMID 22050707)
- Resveratrol promotes the reaction [plastochromanol 8 results in decreased expression of MIRLET7C-1 mRNA] (PMID 22050707)
- plastochromanol 8 inhibits the reaction [Resveratrol results in decreased expression of MIRLET7E mRNA] (PMID 22050707)
- Resveratrol inhibits the reaction [plastochromanol 8 results in decreased expression of MIRLET7E mRNA] (PMID 22050707)
- Resveratrol inhibits the reaction [[lead acetate results in increased abundance of Lead] which results in decreased expression of MKI67 protein] (PMID 33978298)
- [Fenofibrate co-treated with Resveratrol] inhibits the reaction [Fructose results in decreased expression of MLYCD mRNA] (PMID 26973390)
- Resveratrol inhibits the reaction [Fructose results in decreased expression of MLYCD mRNA] (PMID 26973390)
- Resveratrol inhibits the reaction [6-chloro-2,3,4,9-tetrahydro-1H-carbazole-1-carboxamide results in decreased expression of MMP13 protein] (PMID 29653943)
- [Dimethyl Sulfoxide co-treated with Resveratrol] inhibits the reaction [Lipopolysaccharides results in increased expression of MMP2 protein] (PMID 26497626)
- Leuprolide inhibits the reaction [Resveratrol results in decreased expression of MMP2 protein] (PMID 25462211)
- Resveratrol inhibits the reaction [Leuprolide results in decreased expression of MMP2 protein] (PMID 25462211)
- Resveratrol inhibits the reaction [Lipopolysaccharides results in decreased expression of MMP2 protein] (PMID 26497626)
- [Dimethyl Sulfoxide co-treated with Resveratrol] inhibits the reaction [Lipopolysaccharides results in increased expression of MMP9 protein] (PMID 26497626)
- Leuprolide inhibits the reaction [Resveratrol results in decreased expression of MMP9 protein] (PMID 25462211)
- [raspberry ketone co-treated with Resveratrol] inhibits the reaction [Carbon Tetrachloride results in decreased expression of MMP9 protein] (PMID 37009719)
- Resveratrol affects the reaction [lipopolysaccharide, Escherichia coli O111 B4 results in increased expression of MMP9 mRNA] (PMID 15734790)
- [Resveratrol co-treated with raspberry ketone] inhibits the reaction [Carbon Tetrachloride results in decreased expression of MMP9 mRNA] (PMID 37009719)
- Resveratrol inhibits the reaction [9,10-Dimethyl-1,2-benzanthracene results in increased expression of MMP9 protein] (PMID 12208745)
- Resveratrol inhibits the reaction [Carbon Tetrachloride results in decreased expression of MMP9 mRNA] (PMID 37009719)
- Resveratrol inhibits the reaction [Carbon Tetrachloride results in decreased expression of MMP9 protein] (PMID 37009719)
- Resveratrol inhibits the reaction [Leuprolide results in decreased expression of MMP9 protein] (PMID 25462211)
- Resveratrol inhibits the reaction [manganese chloride results in increased expression of and results in increased secretion of MMP9 protein] (PMID 23811825)
- Resveratrol inhibits the reaction [manganese chloride results in increased expression of MMP9 mRNA] (PMID 23811825)
- Resveratrol inhibits the reaction [Streptozocin results in increased expression of MMP9 mRNA] (PMID 22191573)
- chromium mesoporphyrin inhibits the reaction [Resveratrol results in decreased activity of MPO protein] (PMID 20117814, 21192278)
- Fulvestrant inhibits the reaction [Resveratrol results in decreased activity of MPO protein] (PMID 21192278)
- Fulvestrant inhibits the reaction [Resveratrol results in decreased expression of MPO protein] (PMID 18277952)
- Resveratrol inhibits the reaction [1-Naphthylisothiocyanate results in increased expression of MPO protein] (PMID 25418378)
- Resveratrol inhibits the reaction [Bleomycin results in increased activity of MPO protein] (PMID 17035056)
- Resveratrol inhibits the reaction [lipopolysaccharide, Escherichia coli O111 B4 results in increased expression of MPO protein] (PMID 15734790)
- Resveratrol inhibits the reaction [Methotrexate results in increased expression of MPO] (PMID 26517535)
- Resveratrol inhibits the reaction [Oxazolone results in increased activity of MPO protein] (PMID 24055189)
- Resveratrol inhibits the reaction [Rotenone results in increased expression of MPO protein] (PMID 23593274)
- Resveratrol inhibits the reaction [Trinitrobenzenesulfonic Acid results in increased activity of MPO protein] (PMID 16474422, 22029500)
- SB 203580 inhibits the reaction [Resveratrol results in decreased activity of MPO protein] (PMID 21192278)
- Wortmannin inhibits the reaction [Resveratrol results in decreased activity of MPO protein] (PMID 20117814)
- [Resveratrol co-treated with Streptozocin] results in increased expression of MS4A6A mRNA (PMID 25905778)
- [Resveratrol co-treated with Streptozocin] results in increased expression of MS4A6BL1 mRNA (PMID 25905778)
- [Resveratrol co-treated with Streptozocin] results in decreased expression of MTMR7 mRNA (PMID 25905778)
- dorsomorphin inhibits the reaction [Resveratrol inhibits the reaction [Pilocarpine results in increased phosphorylation of MTOR protein]] (PMID 23211629)
- Resveratrol inhibits the reaction [Amino Acids, Peptides, and Proteins results in increased activity of MTOR protein] (PMID 24599349)
- Resveratrol inhibits the reaction [Glucose results in increased phosphorylation of MTOR protein] (PMID 28713934)
- Resveratrol inhibits the reaction [Pilocarpine results in increased phosphorylation of MTOR protein] (PMID 23211629)
- Resveratrol inhibits the reaction [Streptozocin results in decreased expression of MTOR mRNA] (PMID 26071184)
- Resveratrol inhibits the reaction [Tetradecanoylphorbol Acetate results in increased expression of MUC5AC mRNA] (PMID 22213337)
- Resveratrol inhibits the reaction [Tetradecanoylphorbol Acetate results in increased expression of MUC5AC protein] (PMID 22213337)
- Resveratrol inhibits the reaction [TNF protein results in increased expression of MUC5AC mRNA] (PMID 22213337)
- Resveratrol inhibits the reaction [TNF protein results in increased expression of MUC5AC protein] (PMID 22213337)
- sirtinol inhibits the reaction [Resveratrol results in decreased expression of MYC protein] (PMID 24395567)
- Resveratrol inhibits the reaction [lead nitrate results in increased expression of MYH7 mRNA] (PMID 23391631)
- [Resveratrol co-treated with Streptozocin] results in decreased expression of NAT8 mRNA (PMID 25905778)
- dorsomorphin inhibits the reaction [Resveratrol inhibits the reaction [Glucose results in increased expression of NCF1 protein]] (PMID 26054749)
- Resveratrol inhibits the reaction [[Dietary Fats co-treated with Dietary Sucrose] results in increased expression of NCF1 mRNA] (PMID 22284404)
- Resveratrol inhibits the reaction [[Dietary Fats co-treated with Dietary Sucrose] results in increased expression of NCF1 protein] (PMID 22284404)
- Resveratrol inhibits the reaction [Glucose results in increased expression of NCF1 mRNA] (PMID 22245600)
- Resveratrol inhibits the reaction [Glucose results in increased expression of NCF1 protein] (PMID 22245600, 26054749)
- Resveratrol inhibits the reaction [Glucose results in increased phosphorylation of NCF1 protein] (PMID 24971582)
- Resveratrol inhibits the reaction [Lipopolysaccharides affects the localization of NCF1 protein] (PMID 20554604)
- dorsomorphin inhibits the reaction [Resveratrol inhibits the reaction [Glucose results in increased expression of NCF2 protein]] (PMID 26054749)
- Resveratrol inhibits the reaction [Glucose results in increased expression of NCF2 protein] (PMID 26054749)
- Niacinamide inhibits the reaction [Resveratrol results in increased expression of NDUFA1 mRNA] (PMID 23891692)
- Niacinamide inhibits the reaction [Resveratrol results in increased expression of NDUFA13 mRNA] (PMID 23891692)
- Niacinamide inhibits the reaction [Resveratrol results in increased expression of NDUFA13 protein] (PMID 23891692)
- Niacinamide inhibits the reaction [Resveratrol results in increased expression of NDUFA2 mRNA] (PMID 23891692)
- 2-(4-morpholinyl)-8-phenyl-4H-1-benzopyran-4-one inhibits the reaction [Resveratrol affects the localization of NFE2L2 protein] (PMID 20486211)
- [Dimethyl Sulfoxide co-treated with Resveratrol] inhibits the reaction [Lipopolysaccharides results in decreased expression of NFE2L2 protein] (PMID 26497626)
- Resveratrol affects the localization of and results in increased activity of NFE2L2 protein (PMID 15882976)
- Resveratrol analog inhibits the reaction [bisphenol A results in decreased expression of NFE2L2 protein] (PMID 34067838)
- [Resveratrol co-treated with Tetrachlorodibenzodioxin] results in increased expression of NFE2L2 (PMID 29935225)
- Resveratrol inhibits the reaction [Arsenic Trioxide results in decreased expression of NFE2L2 mRNA] (PMID 24327821)
- Resveratrol inhibits the reaction [chromium hexavalent ion results in increased acetylation of NFE2L2 protein] (PMID 35024197)
- Resveratrol inhibits the reaction [Dibutyl Phthalate affects the localization of NFE2L2 protein] (PMID 33254669)
- Resveratrol inhibits the reaction [Dietary Fats results in decreased expression of NFE2L2 protein] (PMID 23551926)
- Resveratrol inhibits the reaction [Estradiol results in decreased expression of NFE2L2 mRNA] (PMID 24894866)
- Resveratrol inhibits the reaction [Estradiol results in decreased expression of NFE2L2 protein] (PMID 24894866)
- Resveratrol inhibits the reaction [Lipopolysaccharides results in increased expression of NFE2L2 protein] (PMID 22610192)
- Resveratrol inhibits the reaction [Paraquat results in decreased expression of NFE2L2 protein] (PMID 35236239)
- Resveratrol inhibits the reaction [Rotenone results in increased activity of NFE2L2 protein] (PMID 27016191)
- Resveratrol inhibits the reaction [[Streptozocin co-treated with Niacinamide] results in decreased expression of NFE2L2 mRNA] (PMID 21439372)
- Resveratrol inhibits the reaction [[Streptozocin co-treated with Niacinamide] results in decreased expression of NFE2L2 protein] (PMID 21439372)
- Resveratrol inhibits the reaction [Streptozocin results in decreased expression of NFE2L2 mRNA] (PMID 24740756)
- Resveratrol promotes the reaction [Diethylhexyl Phthalate results in increased expression of NFE2L2 mRNA] (PMID 26361869)
- Resveratrol promotes the reaction [Streptozocin affects the localization of NFE2L2 protein] (PMID 24740756)
- Resveratrol results in increased expression of and results in increased localization of NFE2L2 protein (PMID 18616940)
- sirtinol inhibits the reaction [Resveratrol results in increased expression of NFE2L2 protein] (PMID 24395567)
- [Resveratrol co-treated with Niacinamide] inhibits the reaction [[Aflatoxin B1 co-treated with Ethanol] results in increased expression of NFKB1 mRNA] (PMID 32894639)
- Resveratrol inhibits the reaction [[Aflatoxin B1 co-treated with Ethanol] results in increased expression of NFKB1 mRNA] (PMID 32894639)
- Resveratrol analog inhibits the reaction [Lipopolysaccharides results in increased phosphorylation of and results in increased degradation of NFKBIA protein] (PMID 18513711)
- Resveratrol inhibits the reaction [Diethylnitrosamine results in increased degradation of NFKBIA protein] (PMID 20405173)
- Resveratrol inhibits the reaction [Glucose results in increased phosphorylation of and results in increased degradation of NFKBIA protein] (PMID 22245600)
- Resveratrol inhibits the reaction [Glucose results in increased phosphorylation of NFKBIA protein] (PMID 24971582)
- Resveratrol inhibits the reaction [[[Oxygen deficiency co-treated with Blood Glucose deficiency] co-treated with [Oxygen co-treated with Blood Glucose]] results in decreased expression of NFKBIA protein] (PMID 27064547)
- Resveratrol inhibits the reaction [[Oxygen deficiency co-treated with Oxygen] results in decreased expression of NFKBIA mRNA] (PMID 27064547)
- Resveratrol inhibits the reaction [[Oxygen deficiency co-treated with Oxygen] results in decreased expression of NFKBIA protein] (PMID 27064547)
- Resveratrol inhibits the reaction [Pilocarpine results in increased phosphorylation of NFKBIA protein] (PMID 23211629)
- Resveratrol inhibits the reaction [TNF protein results in decreased expression of NFKBIA protein] (PMID 16178859)
- Resveratrol affects the reaction [TNF protein results in decreased expression of NFKBIB protein] (PMID 16178859)
- [Resveratrol co-treated with Streptozocin] results in increased expression of NFKBIZ mRNA (PMID 25905778)
- Resveratrol inhibits the reaction [Ethanol results in increased expression of NGF protein] (PMID 23770283)
- [Resveratrol co-treated with Streptozocin] results in decreased expression of NIM1K mRNA (PMID 25905778)
- Resveratrol inhibits the reaction [[Cholesterol co-treated with Ergosterol] results in increased expression of NLRP3 mRNA] (PMID 25833014)
- Resveratrol inhibits the reaction [[Cholesterol co-treated with Ergosterol] results in increased expression of NLRP3 protein] (PMID 25833014)
- Resveratrol inhibits the reaction [[Oxygen deficiency co-treated with Blood Glucose deficiency] results in increased expression of NLRP3 mRNA] (PMID 26464617)
- Resveratrol inhibits the reaction [[Oxygen deficiency co-treated with Blood Glucose deficiency] results in increased expression of NLRP3 protein] (PMID 26464617)
- [Resveratrol co-treated with Streptozocin] results in decreased expression of NMRK1 mRNA (PMID 25905778)
- Resveratrol inhibits the reaction [[bisphenol A co-treated with Dietary Fats] results in decreased expression of NOS1 protein] (PMID 31489946)
- Resveratrol inhibits the reaction [Streptozocin results in decreased expression of NOS1 protein] (PMID 26006044)
- Resveratrol results in increased activity of and results in increased expression of NOS1 protein (PMID 21666113)
- [Sildenafil Citrate co-treated with Resveratrol] inhibits the reaction [Streptozocin results in decreased expression of NOS1 protein] (PMID 26006044)
- Fulvestrant inhibits the reaction [Resveratrol results in increased activity of NOS2 protein] (PMID 17666920)
- [High Fructose Corn Syrup co-treated with Resveratrol] results in decreased expression of NOS2 protein (PMID 25238689)
- Resveratrol analog inhibits the reaction [Lipopolysaccharides results in increased expression of NOS2 mRNA] (PMID 18513711)
- Resveratrol analog inhibits the reaction [Lipopolysaccharides results in increased expression of NOS2 protein] (PMID 18513711)
- Resveratrol inhibits the reaction [Cisplatin results in increased expression of NOS2 protein] (PMID 33587916)
